(+)-Sophorol
KEGG compound C16227

## Properties
- Formula: C16H12O6
- Exact mass: 300.0634
- Mol weight: 300.26

## Reactions
- 2',7-Dihydroxy-4',5'-methylenedioxyisoflavone + NADPH + H+ <=> (+)-Sophorol + NADP+ (R07747, EC 1.3.1.45)
- (+)-Sophorol + NADPH + H+ <=> (+)-Maackiain + NADP+ + H2O (R07748)

## Pathways
- Isoflavonoid biosynthesis (map00943)
- Biosynthesis of secondary metabolites (map01110)

## Classification
- Lipids > PK  Polyketides > PK12 Flavonoids > PK1205 Isoflavonoids
- Phytochemical compounds > Flavonoids > Isoflavonoids > Isoflavanones

## Cross-references
- CAS: 524-08-3
- PubChem: 47205535
- ChEBI: 80394
- KNApSAcK: C00009539
- NIKKAJI: J91.456H
